MNXR181179: alcohol dehydrogenase [NAD(P)+]

Reaction: NADH + Phellandral = (1S,5R)-carveol + NAD(+)
Not balanced or not checked.
Compounds:
- NADH (MNXM10; chebi:57945), C21H27N7O14P2, charge -2, SMILES NC(=O)C1=CN([C@@H]2O[C@H](COP(=O)([O-])OP(=O)([O-])OC[C@H]3O[C@@H](N4C=NC5=C4N=CN=C5N)[C@H](O)[C@@H]3O)[C@@H](O)[C@H]2O)C=CC1
- Phellandral (MNXM74856; chebi:167401), C10H16O, charge 0, SMILES CC(C)C1CC=C(C=O)CC1
- (1S,5R)-carveol (MNXM1371224; chebi:15389), C10H16O, charge 0, SMILES C=C(C)[C@@H]1CC=C(C)[C@@H](O)C1
- NAD(+) (MNXM8; chebi:57540), C21H26N7O14P2, charge -1, SMILES NC(=O)C1=CC=C[N+]([C@@H]2O[C@H](COP(=O)([O-])OP(=O)([O-])OC[C@H]3O[C@@H](N4C=NC5=C4N=CN=C5N)[C@H](O)[C@@H]3O)[C@@H](O)[C@H]2O)=C1
EC numbers: 1.1.1.71 (alcohol dehydrogenase [NAD(P)(+)])

The same reaction in each source database:
- ModelSEED rxn35843 (alcohol dehydrogenase [NAD(P)+]; ALCOHOL-DEHYDROGENASE-NADP+-RXN.c.metaexp.CPD-10051_CPD-12467_NAD_NADH; alcohol dehydrogenase [NAD(P)]; alcohol:NAD(P)+ oxidoreductase; aldehyde reductase (NADPH/NADH); retinal reductase): NAD + H+ + (-)-trans-Carveol = NADH + 4-isopropylcyclohexenecarbaldehyde
